EC 1.14.13.243: toluene 2-monooxygenase (BRENDA)
Reaction: 2-methylphenol + NADH + H+ + O2 = 3-methylcatechol + NAD+ + H2O
Class: Oxidoreductases > Acting on paired donors, with incorporation or reduction of molecular oxygen > With NADH or NADPH as one donor, and incorporation of one atom of oxygen into the other donor
Synonyms: toluene ortho-monooxygenase, tomA1/2/3/4/5
BRENDA pathways: aerobic toluene degradation
KEGG pathways: Microbial metabolism in diverse environments
MetaCyc pathways: toluene degradation to 2-hydroxypentadienoate I (via o-cresol)

Protein in Burkholderia cepacia: tomA1 (Q9ANX4), tomA5 (Q9ANX0), tomA2 (Q9ANX3), tomA3 (Q8VSV8), tomA4 (Q9ANX1), tomA0 (Q8VSV9) (Q9ANX4 i.e. subunit tomA1, Q9ANX0 i.e. subunit tomA5, Q9ANX3 i.e. subunit TomA2, Q8VSV8 i.e. subunit TomA3, Q9ANX1 i.e. subunit TomA4, Q8VSV9 i.e. subunit TomA0) [Yee 1998, Yeager 1999, Rui 2004a, Feingersch 2008, Rui 2005, Newman 1997, Canada 2002]; studied in [Newman 1995, Zhong 2011]; tomA1 (Q9ANX4), tomA5 (Q9ANX0), tomA2 (Q9ANX3), tomA3 (Q8VSV8), tomA4 (Q9ANX1), tomA0 (Q8VSV9) (Q9ANX4 i.e. subunit tomA1, Q9ANX0 i.e. subunit tomA5, Q9ANX3 i.e. subunit TomA2, Q8VSV8 i.e. subunit TomA3, Q9ANX1 i.e. subunit TomA4, Q8VSV9 i.e. subunit TomA0, cf. EC 1.14.13.243) [Rui 2004b]
Natural substrates and products in Burkholderia cepacia: 2-methylphenol + NADH + H+ + O2 -> 3-methylcatechol + NAD+ + H2O [Newman 1995]; toluene + NADH + H+ + O2 -> 2-methylphenol + NAD+ + H2O [Newman 1995]
Substrates and products in Burkholderia cepacia: naphthalene + NADH + H+ + O2 -> 1-naphthol + NAD+ + H2O [Rui 2004a, Canada 2002]; toluene + NADH + H+ + O2 -> 2-methylphenol + NAD+ + H2O [Rui 2004a]; methyl p-tolyl sulfide + NADH + H+ + O2 -> methyl p-tolyl sulfoxide + NAD+ + H2O [Feingersch 2008]; thioanisole + NADH + H+ + O2 -> methyl phenyl sulfoxide + NAD+ + H2O [Feingersch 2008]; indole + NADH + H+ + O2 -> isoindigo + NAD+ + H2O [Rui 2005]; wild-type forms isoindigo via C-2 hydroxylation of the indole pyrrole. Mutant TomA3 A113G produces 4-hydroxyindole. TomA3 V106/A113 mutants with hydrophobic, polar, or charged amino acids hydroxylate indole at the C-3 and C-2 positions, forming isatin, indigo, and indirubin in a variety of distributions [Rui 2005]; enzyme additionally oxidizes trichloroethylene, reaction of EC 1.14.13.243. All three purified toluene 2-monooxygenase protein components and NADH are required to reconstitute full trichloroethylene oxidation activity in vitro. Trichloroethylene-dependent inactivation of toluene 2-monooxygenase activity is observed [Newman 1997]
Cofactors in Burkholderia cepacia: 2Fe-2S-center [Newman 1995]; 2Fe-2S-center (the 40 kDa subunit contains a [2Fe2S] cluster) [Newman 1995]; FAD (the 40 kDa polypeptide subunit contains one FAD and a [2Fe-2S] cluster) [Newman 1995]
Metals and ions in Burkholderia cepacia: Iron (the 211 kDa alpha2beta2gamma2 component contains five to six iron atoms) [Newman 1995]; Iron (the 40 kDa subunit contains a [2Fe2S] cluster, and the 211 kDa alpha2beta2gamma2 component contains five to six iron atoms) [Newman 1995]
Inhibitors (-) in Burkholderia cepacia: 1-butyne (effective inhibitor of toluene-dependent growth, presence results in the irreversible loss of toluene- and o-cresol-dependent O2 uptake activities. Presence of oxygen, supplied as H2O2, is required for inhibition by 1-butyne) [Yeager 1999]; 1-hexyne (effective inhibitor of toluene-dependent growth, presence results in the irreversible loss of toluene- and o-cresol-dependent O2 uptake activities) [Yeager 1999]; 2-hexyne (effective inhibitor of toluene-dependent growth, presence results in the irreversible loss of toluene- and o-cresol-dependent O2 uptake activities) [Yeager 1999]; 3-hexyne (effective inhibitor of toluene-dependent growth, presence results in the irreversible loss of toluene- and o-cresol-dependent O2 uptake activities) [Yeager 1999]; Acetylene (10-50% vol/vol gas phase required for inhibition of growth on toluene) [Yeager 1999]; alkynes are specific, mechanism-based inactivators of toluene 2-monooxygenase, with acetylene being relatively ineffective compared to longer alkynes [Yeager 1999]; Trichloroethylene (trichloroethylene-dependent inactivation of toluene 2-monooxygenase activity) [Newman 1997]
KM in Burkholderia cepacia: 0.068 mM for methyl p-tolyl sulfide (wild-type, whole cell assay, recombinant protein, pH not specified in the publication, temperature not specified in the publication) [Feingersch 2008]; 0.129 mM for thioanisole (wild-type, whole cell assay, recombinant protein, pH not specified in the publication, temperature not specified in the publication) [Feingersch 2008]; 0.0008 mM for 2-methylphenol (pH 7.5, 23°C) [Newman 1995]
Function in Burkholderia cepacia: physiological function (enzyme consists of a 40 kDa polypeptide containing one FAD and a [2Fe-2S] cluster, a 10.4 kDa polypeptide that contains no identifiable metals or organic cofactors, and a 211 kDa alpha2beta2gamma2 component containing five to six iron atoms. The 40 kDa flavo-iron-sulfur protein oxidizes NADH and transfers electrons to cytochrome c, dyes, and the alpha2beta2gamma2 component, which contains the site for toluene binding and hydroxylation) [Newman 1995]; physiological function (three-component enzyme system, consisting of a 40 kDa polypeptide containing one FAD and a [2Fe2S] cluster, a 10.4 kDa polypeptide that contains no identifiable metals or organic cofactors, and a 211 kDa alpha2beta2gamma2 component containing five to six iron atoms. The 40 kDa flavo-iron-sulfur protein oxidizes NADH and transfers electrons to cytochrome c, dyes, and the alpha2beta2gamma2 component. The 10.4 kDa component, added to the other two components and NADH, increases toluene oxidation rates 40 kDa polypeptide containing one FAD and a [2Fe2S] cluster, a 10.4 kDa polypeptide that contains no identifiable metals or organic cofactors, and a 211 kDa alpha2beta2gamma2 component containing five to six iron atoms10fold. The alpha2beta2gamma2 component contains the site for toluene binding and hydroxylation) [Newman 1995]
Variants in Burkholderia cepacia: A106E (mutation in hydroxylase alpha-subunit TomA3, variant degrades its natural substrate toluene 63% faster than wild-type, with 50% 2-methylphenol, 25% 3-methylphenol, and 25% 4-methylphenol being formed. Whole cells expressing the A106E variant have two times better naphthalene-to-1-naphthol activity than the wild-type, and the regiospecificity of the A106E variant is unchanged, with 98% 1-naphthol formed) [Rui 2004a]; V106M (mutation of the alpha-hydroxylase subunit TomA3, improves both rate and enantioselectivity. Mutant oxidizes methyl phenyl sulfide to the corresponding sulfoxide at a rate of 3.0 nmol/min/mg protein compared with 1.6 for the wild-type enzyme, and the enantiomeric excess (pro-S) increases from 51% for the wild type to 88% for the mutant) [Feingersch 2008]; A113H (mutation in subunit TomA3. Mutant enzyme produces primarily isatin from indole) [Rui 2005]; A113I (mutation in subunit TomA3. Mutant enzyme produces primarily indirubin from indole) [Rui 2005]; A113V (mutation in subunit TomA3, colony turns blue. Mutant enzyme produces primarily indigo from indole) [Rui 2005]; V106A/A113G (mutation in subunit TomA3. Mutant enzyme produces primarily isatin from indole) [Rui 2005]; V106A (mutation in subunit TomA3, colony turns green. Mutant degrades trichloroethylene, 1,1-dichloroethylene, and trans-dichloroethylene more rapidly than wild-type. Whole cells expressing the mutant synthesize 1-naphthol six times faster than wild-type enzyme) [Canada 2002]
Subunits in Burkholderia cepacia: three-component enzyme system, consisting of a 40 kDa polypeptide, a 10.4 kDa polypeptide, and a 211 kDa alpha2beta2gamma2 component, SDS-PAGE [Newman 1995]
pI in Burkholderia cepacia: 4.3 (10.4 kDa polypeptide component, isoelectric focussing) [Newman 1995]; 4.5 (alpha2beta2gamma2 component, isoelectric focussing) [Newman 1995]; 5.8 (40 kDa component, isoelectric focussing) [Newman 1995]
Crystal structure in Burkholderia cepacia: homology modeling of subunit structure [Feingersch 2008]
Cloning in Burkholderia cepacia: expression in Escherichia coli [Feingersch 2008, Rui 2005]
Application in Burkholderia cepacia: degradation (expression in Pseudomonas fluorescens for removal of trichloroethylene from soils. Closed microcosms containing the constitutive monooxygenase-expressing microorganism, soil, and wheat degrade an average of 63% of the initial trichloroethylene in 4 days (20.6 nmol of trichloroethylene/day and plant), compared to 9% of the initial trichloroethylene removed by microcosms containing wild-type Pseudomonas fluorescens 2-79 inoculated wheat, uninoculated wheat, or sterile soil) [Yee 1998]; analysis (enzymativc biosensor for in situ measurement of toluene using toluene ortho-monooxygenase, while an optical fiber with an oxygen-sensitive ruthenium-based phosphorescent dye serves as the transducer. The biosensor has a limit of detection of 3 microM, a linear signal range up to 100 microM, and a response time of 1 h) [Zhong 2011]; degradation (coexpression of subunit TomA3 mutant V106A and an engineered epoxide hydrolase EchA from Agrobacterium radiobacter AD1, enhances the degradation of cis-dichloroethylene) [Rui 2004b]

Protein in Burkholderia cepacia G4: tomA1 (Q9ANX4), tomA5 (Q9ANX0), tomA2 (Q9ANX3), tomA3 (Q8VSV8), tomA4 (Q9ANX1), tomA0 (Q8VSV9) (Q9ANX4 i.e. subunit tomA1, Q9ANX0 i.e. subunit tomA5, Q9ANX3 i.e. subunit TomA2, Q8VSV8 i.e. subunit TomA3, Q9ANX1 i.e. subunit TomA4, Q8VSV9 i.e. subunit TomA0) [Yeager 1999, Rui 2004a, Feingersch 2008, Rui 2005, Newman 1997, Canada 2002]; studied in [Newman 1995, Zhong 2011]; tomA1 (Q9ANX4), tomA5 (Q9ANX0), tomA2 (Q9ANX3), tomA3 (Q8VSV8), tomA4 (Q9ANX1), tomA0 (Q8VSV9) (Q9ANX4 i.e. subunit tomA1, Q9ANX0 i.e. subunit tomA5, Q9ANX3 i.e. subunit TomA2, Q8VSV8 i.e. subunit TomA3, Q9ANX1 i.e. subunit TomA4, Q8VSV9 i.e. subunit TomA0, cf. EC 1.14.13.243) [Rui 2004b]
Natural substrates and products in Burkholderia cepacia G4: 2-methylphenol + NADH + H+ + O2 -> 3-methylcatechol + NAD+ + H2O [Newman 1995]; toluene + NADH + H+ + O2 -> 2-methylphenol + NAD+ + H2O [Newman 1995]
Substrates and products in Burkholderia cepacia G4: naphthalene + NADH + H+ + O2 -> 1-naphthol + NAD+ + H2O [Rui 2004a, Canada 2002]; toluene + NADH + H+ + O2 -> 2-methylphenol + NAD+ + H2O [Rui 2004a]; methyl p-tolyl sulfide + NADH + H+ + O2 -> methyl p-tolyl sulfoxide + NAD+ + H2O [Feingersch 2008]; thioanisole + NADH + H+ + O2 -> methyl phenyl sulfoxide + NAD+ + H2O [Feingersch 2008]; indole + NADH + H+ + O2 -> isoindigo + NAD+ + H2O [Rui 2005]; wild-type forms isoindigo via C-2 hydroxylation of the indole pyrrole. Mutant TomA3 A113G produces 4-hydroxyindole. TomA3 V106/A113 mutants with hydrophobic, polar, or charged amino acids hydroxylate indole at the C-3 and C-2 positions, forming isatin, indigo, and indirubin in a variety of distributions [Rui 2005]; enzyme additionally oxidizes trichloroethylene, reaction of EC 1.14.13.243. All three purified toluene 2-monooxygenase protein components and NADH are required to reconstitute full trichloroethylene oxidation activity in vitro. Trichloroethylene-dependent inactivation of toluene 2-monooxygenase activity is observed [Newman 1997]

Protein in Pseudomonas sp.: Q52570, Q52572, Q52569, Q52571, Q52573, Q52574 (Q52570 i.e. oxidase subunit TbmB, Q52572 i.e. oxidase subunit TbmD, Q52569 i.e. subunit TbmA, Q52571 i.e. subunit TbmC, Q52573 i.e. subunit TbmE, Q52574 i.e. subunit TbmF) [Johnson 1995]
Substrates and products in Pseudomonas sp.: toluene + NADH + H+ + O2 -> 2-methylphenol + NAD+ + H2O [Johnson 1995]

References:
[Johnson 1995] Johnson, G.R.; Olsen, R.H. Nucleotide sequence analysis of genes encoding a toluene/benzene-2-monooxygenase from Pseudomonas sp. strain JS150 (1995), Appl. Environ. Microbiol., 61, 3336-3346 .
[Yee 1998] Yee, D.C.; Maynard, J.A.; Wood, T.K. Rhizoremediation of trichloroethylene by a recombinant, root-colonizing Pseudomonas fluorescens strain expressing toluene ortho-monooxygenase constitutively (1998), Appl. Environ. Microbiol., 64, 112-118 .
[Yeager 1999] Yeager, C.M.; Bottomley, P.J.; Arp, D.J.; Hyman, M.R. Inactivation of toluene 2-monooxygenase in Burkholderia cepacia G4 by alkynes (1999), Appl. Environ. Microbiol., 65, 632-639 .
[Rui 2004a] Rui, L.; Kwon, Y.M.; Fishman, A.; Reardon, K.F.; Wood, T.K. Saturation mutagenesis of toluene ortho-monooxygenase of Burkholderia cepacia G4 for enhanced 1-naphthol synthesis and chloroform degradation (2004), Appl. Environ. Microbiol., 70, 3246-3252 .
[Feingersch 2008] Feingersch, R.; Shainsky, J.; Wood, T.K.; Fishman, A. Protein engineering of toluene monooxygenases for synthesis of chiral sulfoxides (2008), Appl. Environ. Microbiol., 74, 1555-1566 .
[Rui 2005] Rui, L.; Reardon, K.F.; Wood, T.K. Protein engineering of toluene ortho-monooxygenase of Burkholderia cepacia G4 for regiospecific hydroxylation of indole to form various indigoid compounds (2005), Appl. Microbiol. Biotechnol., 66, 422-429 .
[Newman 1995] Newman, L.M.; Wackett, L.P. Purification and characterization of toluene 2-monooxygenase from Burkholderia cepacia G4 (1995), Biochemistry, 34, 14066-14076 .
[Zhong 2011] Zhong, Z.; Fritzsche, M.; Pieper, S.B.; Wood, T.K.; Lear, K.L.; Dandy, D.S.; Reardon, K.F. Fiber optic monooxygenase biosensor for toluene concentration measurement in aqueous samples (2011), Biosens. Bioelectron., 26, 2407-2412 .
[Newman 1997] Newman, L.M.; Wackett, L.P. Trichloroethylene oxidation by purified toluene 2-monooxygenase products, kinetics, and turnover-dependent inactivation (1997), J. Bacteriol., 179, 90-96 .
[Canada 2002] Canada, K.A.; Iwashita, S.; Shim, H.; Wood, T.K. Directed evolution of toluene ortho-monooxygenase for enhanced 1-naphthol synthesis and chlorinated ethene degradation (2002), J. Bacteriol., 184, 344-349 .
[Rui 2004b] Rui, L.; Cao, L.; Chen, W.; Reardon, K.F.; Wood, T.K. Active site engineering of the epoxide hydrolase from Agrobacterium radiobacter AD1 to enhance aerobic mineralization of cis-1,2-dichloroethylene in cells expressing an evolved toluene ortho-monooxygenase (2004), J. Biol. Chem., 279, 46810-46817 .